PTK2
Type: protein
Organism: Homo sapiens
Identifier: Q05397
Protein name: Focal adhesion kinase 1

Targets:
PTK2 up-regulates the activity of GRB2 by binding. PMID 15688067
PTK2 up-regulates PI3K (complex) by binding. PMID 9416004
PTK2 up-regulates PIK3R1 by binding. PMID 9416004
PTK2 up-regulates the activity of PXN by binding. PMID 15688067
PTK2 up-regulates the activity of TLN1 by binding. PMID 15688067
PTK2 up-regulates ACTN4 by phosphorylation at Tyr265. PMID 23454549
PTK2 up-regulates the activity of ARHGAP42 by phosphorylation at Tyr376. PMID 32331391
PTK2 up-regulates the activity of ARHGEF12 by phosphorylation. PMID 19273616
PTK2 up-regulates the activity of ARHGEF28 by phosphorylation. PMID 21643014
PTK2 up-regulates the activity of ATP2B4 by phosphorylation at Tyr1176. PMID 12540962
PTK2 up-regulates the activity of GSK3B by phosphorylation. PMID 25472995
PTK2 up-regulates the quantity of IGF1R by phosphorylation. PMID 19545541
PTK2 up-regulates the activity of MYL9 by phosphorylation. PMID 32452639
PTK2 up-regulates the activity of NANOG by phosphorylation at Tyr35, Tyr174. PMID 22493428
PTK2 up-regulates the activity of PLD2 by phosphorylation. PMID 32843133
PTK2 up-regulates PTK2 by phosphorylation at Tyr407, Tyr397, Tyr576, Tyr577, Tyr861. PMID 15694384, PMID 17828307, PMID 7529876, PMID 10816598
PTK2 up-regulates the activity of PXN by phosphorylation at Tyr118, Tyr31. PMID 15688067
PTK2 up-regulates the activity of RAC1 by phosphorylation. PMID 22163037
PTK2 up-regulates RET by phosphorylation at Tyr905. PMID 21454698
PTK2 up-regulates the activity of SHC1 by phosphorylation at Tyr427. PMID 9566877
PTK2 up-regulates the activity of SRC by phosphorylation at Tyr419. PMID 17828307
PTK2 up-regulates the activity of TRIO by phosphorylation at Tyr2796. PMID 12551902
PTK2 up-regulates the activity of WASL by phosphorylation. PMID 24290759
PTK2 up-regulates the activity of YAP1 by phosphorylation. PMID 33498611
PTK2 down-regulates ACTN1 by phosphorylation at Tyr12. PMID 23454549
PTK2 down-regulates the activity of ACTN1 by phosphorylation at Tyr12. PMID 11369769
PTK2 down-regulates ACTN4 by phosphorylation at Tyr31, Tyr4. PMID 23454549
PTK2 down-regulates the activity of CTTN by phosphorylation at Tyr421, Tyr470, Tyr486. PMID 22952866
PTK2 acts, with unknown effect, on BCAR1 by phosphorylation at Tyr666, Tyr664. PMID 11604500
PTK2 acts, with unknown effect, on CTNNB1 by phosphorylation at Tyr142. PMID 22264731
PTK2 acts, with unknown effect, on SH3GL1 by phosphorylation at Tyr315. PMID 16054026